Cryptochrome-1 (gene CRY1, UniProt Q16526, HMDBP02737, locus 12q23-q24.1)

Organism: Homo sapiens
Location: Nucleus; Cytoplasm
General function: Involved in DNA photolyase activity
Specific function: Blue light-dependent regulator of the circadian feedback loop. Inhibits CLOCK|NPAS2-ARNTL E box-mediated transcription. Acts, in conjunction with CRY2, in maintaining period length and circadian rhythmicity. Has no photolyase activity. Capable of translocating circadian clock core proteins such as PER proteins to the nucleus. May inhibit CLOCK|NPAS2-ARNTL transcriptional activity through stabilizing the unphosphorylated form of ARNTL
Domains: DNA_photolyase (PF00875), FAD_binding_7 (PF03441)

Associated metabolites
FAD

Gene Ontology
Function: dna photolyase activity; catalytic activity; lyase activity; carbon-carbon lyase activity
Process: cellular macromolecule metabolic process; dna repair; dna metabolic process; macromolecule metabolic process; metabolic process

References
PMID 15489334, PMID 18083107, PMID 8909283, PMID 8921389, PMID 8600518, PMID 10531061, PMID 17463251